MNXR206892: reaction in the MetaNetX namespace

Reaction: sphing-4-enine-phosphocholine (MNXM1104253) + R total (MNXM1563866) = Sphingomyelin (homo sapiens) (MNXM5930) + H2O (WATER)
Not balanced or not checked.
Compounds:
- sphing-4-enine-phosphocholine (MNXM1104253; chebi:58906), C23H50N2O5P, charge 1, SMILES CCCCCCCCCCCCC/C=C/[C@@H](O)[C@@H]([NH3+])COP(=O)([O-])OCC[N+](C)(C)C
- R total (MNXM1563866; vmhM:Rtotal), CO2*, charge -1, SMILES [*]C(=O)[O-]
- Sphingomyelin (homo sapiens) (MNXM5930; biggM:sphmyln_hs), C28H60N3O6P, charge 2, SMILES CCCCCCCCCCCCC/C=C/[C@@H](O)[C@H](COP(=O)(O)OCC[N+](C)(C)C)NC(=O)C[N+](C)(C)C
- H2O (WATER; mnx:WATER), H2O, charge 0, SMILES [H]O[H]

The same reaction in each source database:
- VMH SPHMDAc: Water + sphingomyelin betaine => R total + sphingosylphosphorylcholine
